Complex: Meprin A
Organism: Homo sapiens
Source: CORUM
Purification: coimmunoprecipitation
Reference: PMID 8262185
Synonyms: PABA peptide hydrolase
Functions: protein binding; plasma membrane; protein catabolic process

Subunits (2):
- MEP1A (meprin A subunit alpha): Meprin A subunit alpha; 2 copies
- MEP1B (meprin A subunit beta): Meprin A subunit beta; 2 copies
